gramicidin S biosynthesis

Source: MetaCyc pathway diagram

Identifier: PWY-6003

Processes:
1. phe + H+ + ATP + a gramicidin-S synthetase => H+ + D-phenylalanyl-[gramicidin-S synthetase] + AMP + diphosphate
   catalysed by: GrsA
2. leu + val + D-phenylalanyl-[gramicidin-S synthetase] + L-ornithine + 4 ATP + pro => 4 AMP + 4 diphosphate + D-phenylalanyl-L-prolyl-L-valyl-L-ornithyl-L-leucyl-[NRPS-pcp] + 4 H+
   catalysed by: GrsB
3. 2 D-phenylalanyl-L-prolyl-L-valyl-L-ornithyl-L-leucyl-[NRPS-pcp] => 2 H+ + 2 a gramicidin-S synthetase + gramicidin S
   catalysed by: GrsB
